Automatic matches of the figure's words to Mus musculus gene names (unchecked): Mp, Tnf, Atf6

Caption: QTF mitigates MP infection via PERK signaling pathway.
Paper: Qingfei Tongluo Formula Mitigates Mycoplasma pneumoniae Infection via the PERK Signaling Pathway. Xiuxiu Liu, et al. Dis Markers. 2022;2022:9340353. PMC9747313, F6
Pathway figure: Qingfei Tongluo Formula Mitigates Mycoplasma pneumoniae Infection via the PERK Signaling Pathway
